MNXR179023: TRANS-RXNAVI-27596.ce.brachyexp.CPD-8939_CPD-8939

Reaction: PMF (MNXM01) [side 1] + agarotetraose (MNXM148864) [side 2] = PMF (MNXM01) [side 2] + agarotetraose (MNXM148864) [side 1]
Mass and charge balanced. Transport between compartments.

The same reaction in each source database:
- ModelSEED rxn29838 (TRANS-RXNAVI-27596.ce.brachyexp.CPD-8939_CPD-8939): H+ [inside] + agarotetraose [outside] = H+ [outside] + agarotetraose [inside]
